# PRMT1, protein arginine methyltransferase 1 (Homo sapiens)

Lipid-related gene in the LIPID MAPS Proteome Database (LMP001239). Gene ID 3276. UniProt Q99873.

Synonyms: ANM1; HCP1; HRMT1L2; IR1B4
Map Location: 19q13.3
EC Number: 2.1.1.-
Summary: This gene encodes a member of the protein arginine N-methyltransferase (PRMT) family. Post-translational modification of target proteins by PRMTs plays an important regulatory role in many biological processes, whereby PRMTs methylate arginine residues by transferring methyl groups from S-adenosyl-L-methionine to terminal guanidino nitrogen atoms. The encoded protein is a type I PRMT and is responsible for the majority of cellular arginine methylation activity. Increased expression of this gene may play a role in many types of cancer. Alternatively spliced transcript variants encoding multiple isoforms have been observed for this gene, and a pseudogene of this gene is located on the long arm of chromosome 5. [provided by RefSeq, Dec 2011]
Biophysicochemical Properties: Kinetic parameters: KM=1 uM for AdoMet ; KM=4.2 uM for H4 ; Vmax=1.2 nmol/min/mg enzyme toward AdoMet ; Vmax=1.24 nmol/min/mg enzyme toward H4 ;
Catalytic Activity: S-adenosyl-L-methionine + arginine-[histone] = S-adenosyl-L-homocysteine + N(omega)-methyl-arginine-[histone]. {ECO
Enzyme Regulation: By BTG1, BTG2 and ILF3.
Function: Arginine methyltransferase that methylates (mono and asymmetric dimethylation) the guanidino nitrogens of arginyl residues present in proteins such as ESR1, histone H2, H3 and H4, PIAS1, HNRNPA1, HNRNPD, NFATC2IP, SUPT5H, TAF15 and EWS. Constitutes the main enzyme that mediates monomethylation and asymmetric dimethylation of histone H4 'Arg-4' (H4R3me1 and H4R3me2a, respectively), a specific tag for epigenetic transcriptional activation. Together with dimethylated PIAS1, represses STAT1 transcriptional activity, in the late phase of interferon gamma (IFN-gamma) signaling. May be involved in the regulation of TAF15 transcriptional activity, act as an activator of estrogen receptor (ER)-mediated transactivation, play a key role in neurite outgrowth and act as a negative regulator of megakaryocytic differentiation, by modulating p38 MAPK pathway. Methylates FOXO1 and retains it in the nucleus increasing its transcriptional activity. {ECO
Similarity: Belongs to the class I-like SAM-binding methyltransferase superfamily. Protein arginine N- methyltransferase family.
Similarity: Contains 1 SAM-dependent MTase PRMT-type domain.
Subcellular Location: Nucleus . Nucleus, nucleoplasm . Cytoplasm, cytosol . Note=Mostly found in the cytoplasm. Colocalizes with CHTOP within the nucleus. Low levels detected also in the chromatin fraction (By similarity).
Subunit: Homodimer and heterodimer with PRMT8. Individual homodimers can associate to form a homohexamer. Interacts with BTG1, BTG2, NFATC2IP and IFNAR1 (By similarity). Interacts with and methylates CHTOP, thereby enabling the interaction of CHTOP with the 5FMC complex (By similarity). Interacts with ILF3 and SUPT5H. Interacts with and methylates FOXO1, leading to the nuclear retention of FOXO1 and the stimulation of FOXO1 transcriptional activity. Methylation of FOXO1 is increased upon oxidative stress. {ECO
Tissue Specificity: Widely expressed.
KEGG pathways: FoxO signaling pathway
Reactome pathways: RMTs methylate histone arginines
GO function: histone methyltransferase activity (IDA); histone methyltransferase activity (H4-R3 specific) (IDA); identical protein binding (IPI); methyltransferase activity (TAS); N-methyltransferase activity (IDA); poly(A) RNA binding (IDA); protein-arginine omega-N asymmetric methyltransferase activity (IBA)
GO process: cell surface receptor signaling pathway (TAS); histone H4-R3 methylation (IDA); histone methylation (IDA); negative regulation of megakaryocyte differentiation (IDA); neuron projection development (IMP); peptidyl-arginine methylation (IDA); peptidyl-arginine methylation, to asymmetrical-dimethyl arginine (IBA); protein methylation (TAS); regulation of transcription, DNA-templated (IBA)
GO component: cytoplasm (TAS); cytosol (IBA); nucleus (IDA)
Domains: Methyltransferase domain; Protein arginine N-methyltransferase; S-adenosyl-L-methionine-dependent methyltransferase